Pentose phosphate pathway /// Purine metabolism in an organism that the file does not name
Subsystem of OptFlux repository model iCM925, a genome-scale metabolic model of an organism that the file does not name. It holds 2 reactions and 4 genes.

1. Phosphopentomutase (PPM), EC 5.4.2, 5.4.2.2, 5.4.2.7
   r1p <-> r5p  (cytoplasm)
   Genes: Cbei_3127

2. Phosphoribosylpyrophosphate synthetase (PRPPS), EC 2.7.6.1
   atp + r5p -> amp + h + prpp  (cytoplasm)
   Genes: Cbei_2432 or Cbei_2076 or Cbei_0082

Genes: Cbei_3127, Cbei_2432, Cbei_2076, Cbei_0082